EC 2.3.1.251: lipid IVA palmitoyltransferase

Reaction catalysed:
- lipid A (E. coli) + a 1-hexadecanoyl-2-acyl-sn-glycero-3-phosphocholine = hepta-acyl lipid A (E. coli) + a 2-acyl-sn-glycero-3-phosphocholine
- lipid IIA + a 1-hexadecanoyl-2-acyl-sn-glycero-3-phosphocholine = lipid IIB + a 2-acyl-sn-glycero-3-phosphocholine
- lipid IVA (E. coli) + a 1-hexadecanoyl-2-acyl-sn-glycero-3-phosphocholine = lipid IVB (E. coli) + a 2-acyl-sn-glycero-3-phosphocholine
Comments:
- Isolated from the bacteria Escherichia coli and Salmonella typhimurium.
- The enzyme prefers phosphatidylcholine with a palmitoyl group at the sn-1 position and palmitoyl or stearoyl groups at the sn-2 position.
- There is some activity with corresponding phosphatidylserines but only weak activity with other diacylphosphatidyl compounds.
- The enzyme also acts on Kdo-(2->4)-Kdo-(2->6)-lipid IVA.
Class: Transferases (EC 2.-.-.-) > Acyltransferases (EC 2.3.-.-) > Transferring groups other than amino-acyl groups (EC 2.3.1.-)
Rhea reactions: lipid A (E. coli) + a 1-hexadecanoyl-2-acyl-sn-glycero-3-phosphocholine = hepta-acyl lipid A (E. coli) + a 2-acyl-sn-glycero-3-phosphocholine (RHEA:46864); lipid IVA (E. coli) + a 1-hexadecanoyl-2-acyl-sn-glycero-3-phosphocholine = lipid IVB (E. coli) + a 2-acyl-sn-glycero-3-phosphocholine (RHEA:46868); lipid IIA + a 1-hexadecanoyl-2-acyl-sn-glycero-3-phosphocholine = lipid IIB + a 2-acyl-sn-glycero-3-phosphocholine (RHEA:46872); a lipid A + a 1,2-diacyl-sn-glycero-3-phosphocholine = a hepta-acyl lipid A + a 2-acyl-sn-glycero-3-phosphocholine (RHEA:74275); a lipid IVA + a 1,2-diacyl-sn-glycero-3-phosphocholine = a lipid IVB + a 2-acyl-sn-glycero-3-phosphocholine (RHEA:74279); a lipid IIA + a 1,2-diacyl-sn-glycero-3-phosphocholine = a lipid IIB + a 2-acyl-sn-glycero-3-phosphocholine (RHEA:74283)

Swiss-Prot proteins (64 in 64 organisms):
- Bordetella bronchiseptica (strain ATCC BAA-588 / NCTC 13252 / RB50) (Alcaligenes bronchisepticus): pagP (Q7WFT9)
- Bordetella parapertussis (strain 12822 / ATCC BAA-587 / NCTC 13253): pagP (Q7W4D1)
- Bordetella pertussis (strain CS): pagP (F4LAC2)
- Bordetella pertussis (strain Tohama I / ATCC BAA-589 / NCTC 13251): pagP (Q7VUS0)
- Citrobacter koseri (strain ATCC BAA-895 / CDC 4225-83 / SGSC4696): pagP (A8AJI1)
- Citrobacter rodentium (strain ICC168) (Citrobacter freundii biotype 4280): pagP (D2TMR7)
- Cronobacter sakazakii (Enterobacter sakazakii): pagP (Q3ZUY0)
- Cronobacter sakazakii (strain ATCC BAA-894) (Enterobacter sakazakii): pagP (A7MNQ4)
- Cronobacter turicensis (strain DSM 18703 / CCUG 55852 / LMG 23827 / z3032): pagP (C9XYQ1)
- Dickeya chrysanthemi (strain Ech1591) (Dickeya zeae (strain Ech1591)): pagP (C6CNE4)
- Dickeya dadantii (strain 3937) (Erwinia chrysanthemi (strain 3937)): pagP (E0SLJ5)
- Dickeya zeae (strain Ech586) (Dickeya dadantii (strain Ech586)): pagP (D2C1B0)
- Edwardsiella piscicida: pagP (D0ZCI3)
- Edwardsiella tarda (strain FL6-60): pagP (E0T5K2)
- Enterobacter cloacae: pagP (D6DRS2)
- Enterobacter lignolyticus (strain SCF1): pagP (E3G4M5)
- Erwinia amylovora (strain ATCC 49946 / CCPPB 0273 / Ea273 / 27-3): pagP (D4I8K8)
- Erwinia amylovora (strain CFBP1430): pagP (D4HYT3)
- Erwinia pyrifoliae (strain DSM 12162 / Ep1/96): pagP (D0FUE8)
- Erwinia pyrifoliae (strain DSM 12163 / CIP 106111 / Ep16/96): pagP (D2T3S6)
- Erwinia sp. (strain Ejp617): pagP (E3DK69)
- Erwinia tasmaniensis (strain DSM 17950 / CFBP 7177 / CIP 109463 / NCPPB 4357 / Et1/99): pagP (B2VBK5)
- Escherichia coli (strain ATCC 55124 / KO11FL): pagP (E8Y6Y6)
- Escherichia coli (strain ATCC 9637 / CCM 2024 / DSM 1116 / LMG 11080 / NBRC 13500 / NCIMB 8666 / NRRL B-766 / W): pagP (E0J1Q4)
- Escherichia coli (strain K12): pagP (P37001)
- Escherichia coli (strain UTI89 / UPEC): pagP (Q1RET8)
- Escherichia coli O157:H7: pagP (Q8XBR9)
- Escherichia coli O6:H1 (strain CFT073 / ATCC 700928 / UPEC): pagP (Q8FJZ7)
- Escherichia coli O6:K15:H31 (strain 536 / UPEC): pagP (Q0TK50)
- Klebsiella pneumoniae subsp. pneumoniae (strain ATCC 700721 / MGH 78578): pagP (A6T684)
- Laribacter hongkongensis (strain HLHK9): pagP (C1D6F2)
- Legionella longbeachae serogroup 1 (strain NSW150): pagP (D3HNB4)
- Legionella pneumophila: pagP (Q93K12)
- Legionella pneumophila (strain Corby): pagP (A5I9H6)
- Legionella pneumophila (strain Lens): pagP (Q5X0J3)
- Legionella pneumophila (strain Paris): pagP (Q5X966)
- Legionella pneumophila serogroup 1 (strain 2300/99 Alcoy): pagP (D5T5P7)
- Legionella pneumophila subsp. pneumophila (strain Philadelphia 1 / ATCC 33152 / DSM 7513): pagP (Q5ZZI5)
- Methylobacillus flagellatus (strain ATCC 51484 / DSM 6875 / VKM B-1610 / KT): pagP1 (Q1H2L0)
- Musicola paradisiaca (strain Ech703) (Dickeya paradisiaca) (Dickeya dadantii): pagP (C6C6T1)
- Pantoea ananatis (strain AJ13355): pagP (F2EP14)
- Pantoea ananatis (strain LMG 20103): pagP (D4GM10)
- Pectobacterium atrosepticum (strain SCRI 1043 / ATCC BAA-672) (Erwinia carotovora subsp. atroseptica): pagP (Q6DAS8)
- Pectobacterium carotovorum subsp. carotovorum (strain PC1): pagP (C6DIA0)
- Pectobacterium parmentieri (strain WPP163) (Pectobacterium wasabiae (strain WPP163)): pagP (D0KD36)
- Photorhabdus asymbiotica subsp. asymbiotica (strain ATCC 43949 / 3105-77) (Xenorhabdus luminescens (strain 2)): pagP (C7BTJ1)
- Photorhabdus laumondii subsp. laumondii (strain DSM 15139 / CIP 105565 / TT01) (Photorhabdus luminescens subsp. laumondii): pagP (Q7N3D3)
- Proteus mirabilis (strain HI4320): pagP (B4EYA9)
- Salmonella paratyphi A (strain ATCC 9150 / SARB42): pagP (Q5PM92)
- Salmonella paratyphi C (strain RKS4594): pagP (C0PW57)
- Salmonella typhi: pagP (Q8Z8I4)
- Salmonella typhimurium (strain LT2 / SGSC1412 / ATCC 700720): pagP (Q8ZR06)
- Serratia proteamaculans (strain 568): pagP (A8GAF7)
- Shigella boydii serotype 4 (strain Sb227): pagP (Q324S0)
- Shigella flexneri: pagP (Q83LW9)
- Shigella flexneri serotype 5b (strain 8401): pagP (Q0T6N3)
- Shigella flexneri serotype X (strain 2002017): pagP (D2AA19)
- Sodalis glossinidius (strain morsitans): pagP (Q2NSM3)
- Yersinia enterocolitica serotype O:8 / biotype 1B (strain NCTC 13174 / 8081): pagP (A1JM47)
- Yersinia pestis: pagP (Q8D091)
- Yersinia pestis (strain Z176003): pagP (D5B7J8)
- Yersinia pestis bv. Antiqua (strain Antiqua): pagP (Q1C8Y7)
- Yersinia pestis bv. Antiqua (strain Nepal516): pagP (Q1CH24)
- Yersinia pseudotuberculosis serotype IB (strain PB1/+): pagP (B2K0E2)
